# Avutometinib (USAN/INN)
KEGG drug D12515

Properties
- Formula: C21H18FN5O5S
- Exact mass: 471.1013
- Mol weight: 471.46

Efficacy
- Antineoplastic, Tyrosine kinase inhibitoer

Targets
- MAP2K (MEK)
- RAF1

Pathways of the targets
- MAPK signaling pathway (hsa04010)
- ErbB signaling pathway (hsa04012)
- Ras signaling pathway (hsa04014)
- Pathways in cancer (hsa05200)

Class
- Antineoplastic
- DG03137  MEK inhibitor

Classification
- Drug groups > Antineoplastic > DG03137  MEK inhibitor > DG03255  Avutometinib
- Target-based classification of drugs > Protein kinases > Serine/threonine kinases > STE group > MAP2K (MEK)
- Target-based classification of drugs > Protein kinases > Serine/threonine kinases > TKL group > RAF1

Comment
- Chemical structure group: DG03255
- Product (mixture): D13120<US>

Cross-references
- CAS: 946128-88-7
- PubChem: 497620928
- PDB-CCD: CHU[PDBj]
